CNOT3
Organism: Homo sapiens
Identifier: O75175
Protein name: CCR4-NOT transcription complex subunit 3

Regulation collected from pathway and interaction resources:
Binding partners, no direction known: CAND2 [HPRD, Lit-BM-17, SIGNOR; PMID 12207886]; CNOT1 [HINT, HPRD, IntAct, SPIKE; PMID 16778766, 24121232, 26496610, 26968986, 33961781]; CNOT2 [HINT, HPRD, HuRI, IntAct, SPIKE; PMID 16778766, 21984185, 24121232, 26496610, 26968986, 33961781, 16189514, 20211142, 31515488, 32296183]; CNOT6 [HINT, IntAct; PMID 17452450, 33961781]; CNOT8 [HINT, HPRD, IntAct, Lit-BM-17, MPPI, SPIKE; PMID 10637334, 16778766, 33961781, 16189514]; TOB1 [HINT, IntAct, SPIKE; PMID 18377426, 33961781]

Intercellular roles and location: intracellular